Signaling pathways in obesity: mechanisms and therapeutic interventions
Signaling pathways in obesity: mechanisms and therapeutic interventions. Xue Wen, et al. Signal Transduct Target Ther. 2022;7:298. PMC9420733, F2

MAPK, PI3K, and JAK/STAT signaling pathways in obesity pathogenesis. MAPK signaling pathway includes a three-tiered kinase cascade consisting of MAPK kinase kinases (MAPKKKs), MAPK kinases (MAPKKs), and MAPKs. MAPKs such as ERK1/2, JNK, and p38 MAPK play complicated roles in adipogenesis and appetite regulation. Activation of MAPKs induced adipose tissue inflammation in obesity. MAPKs also cause insulin resistance in obesity by inactivating IRS1 directly and PPAR-γ indirectly. MAPKs signaling pathway plays diverse roles in adipose tissue browning and thermogenesis. PI3K-AKT pathway is closely related to insulin signaling. It increases GLUT4 and downregulates GSK3, resulting in insulin effects. PI3K-AKT signaling in lymphoid cells reduces adipose tissue inflammation to fight against obesity, while it results in the opposite direction in myeloid cells. Besides, PI3K-AKT-mTOR signaling negatively regulates food intake and has a bidirectional effect on thermogenesis. JAK-STAT signaling pathway consists of JAK1, 2, and 3, and STAT family includes STAT1, 2, 3, 4, 5a, 5b, and 6. JAKs cannot only activate STATs, but also MAPKKKs and PI3K. JAK-STAT pathway participates in leptin-mediated anorectic effects. In the liver, the activation of JAK-STAT signaling is negatively related to the accumulation of fat. Notably, there are different impacts from different JAKs and STATs on BAT-related thermogenesis

Possible Homo sapiens genes, matched automatically to the figure's text: IRS1, NPY, AGRP, POMC, NUCB2, BMP7, PZP, IGF1, PTEN, UCP1, DIO2
